MNXR136506: rbs_451

Reaction: H(+) (MNXM1) [side 1] + ADP (MNXM40333) [side 1] + Maltodextrin (MNXM727746) [side 1] + phosphate (MNXM9) [side 1] = ATP (MNXM3) [side 1] + Maltodextrin (MNXM727746) [side 2] + H2O (WATER) [side 1]
Mass and charge balanced. Transport between compartments.
Compounds:
- H(+) (MNXM1; mnx:PROTON), H, charge 1, SMILES [H+]
- ADP (MNXM40333; chebi:456216), C10H12N5O10P2, charge -3, SMILES NC1=NC=NC2=C1N=CN2[C@@H]1O[C@H](COP(=O)([O-])OP(=O)([O-])[O-])[C@@H](O)[C@H]1O
- Maltodextrin (MNXM727746; seedM:cpd11976)
- phosphate (MNXM9; chebi:43474), HO4P, charge -2, SMILES [H]OP(=O)([O-])[O-]
- ATP (MNXM3; chebi:30616), C10H12N5O13P3, charge -4, SMILES NC1=NC=NC2=C1N=CN2[C@@H]1O[C@H](COP(=O)([O-])OP(=O)([O-])OP(=O)([O-])[O-])[C@@H](O)[C@H]1O
- H2O (WATER; mnx:WATER), H2O, charge 0, SMILES [H]O[H]

The same reaction in each source database:
- ModelSEED rxn11140 (rbs_451): H2O [inside] + ATP [inside] + Maltodextrin [outside] = ADP [inside] + Phosphate [inside] + H+ [inside] + Maltodextrin [inside]
